MNXR101279: L-lactate reversible transport via sodium symport

Reaction: (S)-lactate [side 1] + Na(+) [side 1] = (S)-lactate [side 2] + Na(+) [side 2]
Mass and charge balanced. Transport between compartments.

The same reaction in each source database:
- BiGG L_LACt4r (L-lactate reversible transport via sodium symport): L-Lactate [cytosol] + Sodium [cytosol] = L-Lactate [extracellular] + Sodium [extracellular]
- Rhea 75791: (S)-lactate(out) + Na(+)(out) = (S)-lactate(in) + Na(+)(in)
- SABIO-RK 15219#1 (15219): Na+ [inside] + L-Lactate [inside] <=> Na+ [outside] + L-Lactate [outside]
- VMH L_LACt4r: Sodium [extracellular] + L-lactate [extracellular] => Sodium [cytosol] + L-lactate [cytosol]
